# dTDP-D-fucose
KEGG compound C07277
Also called: dTDP-alpha-D-fucopyranose

Properties
* Formula: C16H26N2O15P2
* Exact mass: 548.0808
* Mol weight: 548.33

Reactions
* dTDP-D-fucose + NADP+ <=> dTDP-4-oxo-6-deoxy-D-glucose + NADPH + H+ (R05687, EC 1.1.1.266)
* dTDP-D-fucose <=> dTDP-alpha-D-fucofuranose (R10536, EC 5.4.99.59)

Pathways
* Polyketide sugar unit biosynthesis (map00523)
* O-Antigen nucleotide sugar biosynthesis (map00541)
* Metabolic pathways (map01100)
* Biosynthesis of secondary metabolites (map01110)
* Biosynthesis of nucleotide sugars (map01250)

Modules
* dTDP-D-Fucf biosynthesis, Glc-1P => dTDP-D-Fucf (M01027)

Classification
* Nucleotide sugars [br08020.html] > Monosaccharides vs nucleotides

Cross-references
* PubChem: 9486
* ChEBI: 73950
* PDB-CCD: 1JB[PDBj]
* NIKKAJI: J2.663.700G
